RSRC1: innate immunity interactions
Curated in InnateDB. Organism: Homo sapiens.

- BMI1 interacts with RSRC1 (physical association). coimmunoprecipitation, epithelial cell, prostate gland, PMID 24457600; affinity chromatography technology, PMID 24457600
- Phosphorylation of RSRC1 by SRPK2 (phosphorylation reaction; SRPK2 as enzyme, RSRC1 as enzyme target). protein kinase assay, PMID 23602568
- Phosphorylation of RSRC1 by SRPK1 (phosphorylation reaction; SRPK1 as enzyme, RSRC1 as enzyme target). protein kinase assay, PMID 23602568